TNF/Stress Related Signaling
Source: PathBank, through Pathway Commons. Organism: Homo sapiens.
Genes (22): ATF1, CASP2, CHUK, CRADD, IKBKB, IKBKG, JUN, MAP2K3, MAP2K4, MAP2K6, MAP2K7, MAP3K1, MAP4K2, MAPK14, MAPK8, NFKB1, NFKBIA, RIPK1, TANK, TNF, TRADD, TRAF2
The pairs below are inferred automatically from reactions and complexes. Any citations are for those, not for the pair itself.

Network:
- Found in complexes with one another: CASP2, CRADD, MAP3K1, MAP4K2, RIPK1, TANK, TRADD, TRAF2 [PMID 8612133, 8943045, 12796506, 14681455, 14743216, 15073321 and 4 more].
- Found in complexes with one another: CHUK, IKBKB, IKBKG [PMID 9346485, 9751059, 9751060, 10893415, 11057907, 11971985 and 10 more].
- Found in complexes with one another: MAP2K3, MAP2K6.
- Found in complexes with one another: MAP2K4, MAP2K7.
- Found in complexes with one another: NFKB1, NFKBIA [PMID 9738011, 11973130, 12620219, 12972430, 14743216, 15653317].
- ATF1 interacts with MAPK14.
- Each of CASP2, CRADD, MAP3K1, MAP4K2 interacts with MAPK14, TNF.
- CHUK interacts with MAP3K1 [PMID 9689078, 9819420, 16286467]; MAPK14; NFKB1 [PMID 10469655, 11976329, 14743216, 25609649, 35271311]; NFKBIA [PMID 9244310, 9252186, 9346485, 9520446, 9689078, 9721103 and 51 more].
- IKBKB interacts with MAP3K1 [PMID 9819420, 11057907, 16286467]; MAPK14 [PMID 20797629]; NFKB1 [PMID 10469655, 11158290, 11976329, 14743216, 22536447, 25241761 and 2 more]; NFKBIA [PMID 9346485, 9520446, 9689078, 9721103, 9751059, 9891086 and 63 more].
- IKBKG interacts with MAP3K1 [PMID 18635759]; MAPK14; NFKB1 [PMID 14743216, 15043934, 25609649, 27609421, 35140242, 35271311]; NFKBIA [PMID 11064457, 11830587, 14743216, 15218148, 15670770, 15749833 and 18 more].
- JUN interacts with MAPK8 [PMID 7527398, 8001819, 8137421, 8586671, 8621542, 8654373 and 78 more].
- MAP2K3 interacts with MAP3K1; MAPK14 [PMID 7750576, 8622669, 9162092, 11279118, 17255949, 20213747 and 9 more].
- MAP2K4 interacts with MAP3K1 [PMID 9808624, 10713157, 10969079, 12228228, 14500727, 14581471 and 5 more]; MAPK8 [PMID 9162092, 9661668, 9808624, 10713157, 11279118, 11707464 and 10 more].
- MAP2K6 interacts with MAP3K1; MAPK14 [PMID 8622669, 8626699, 9808624, 10347227, 11279118, 12697810 and 5 more].
- MAP2K7 interacts with MAP3K1 [PMID 10969079, 14500727, 15866172, 17110930]; MAPK8 [PMID 9207092, 10506143, 10713157, 12659851, 12821118, 13130464 and 9 more].
- MAPK14 interacts with RIPK1, TANK, TRADD, TRAF2.
- NFKB1 interacts with NFKBIA [PMID 7739549, 7891711, 8631829, 8887676, 9135156, 9426183 and 30 more].
- RIPK1 interacts with TNF [PMID 12753742, 12887920, 16603398, 20005846, 21331077, 21620750 and 26 more].
- TANK interacts with TNF [PMID 27307491, 30420664].
- TNF interacts with TRADD [PMID 12753742, 12887920, 15485837, 16603398, 20005846, 21822306 and 10 more]; TRAF2 [PMID 12887920, 15485837, 16603398, 20005846, 21822306, 23955153 and 7 more].